Organism: Photobacterium profundum (strain SS9)

Member: Cobyric acid synthase, gene cobQ (PBPRB0991), UniProt Q6LIL7
  Function: Catalyzes amidations at positions B, D, E, and G on adenosylcobyrinic A,C-diamide. NH(2) groups are provided by glutamine, and one molecule of ATP is hydrogenolyzed for each amidation.
  Evidence for the pathway: by sequence model

Sub-pathway: precorrin-2 from uroporphyrinogen III
Step 1 of 1: Siroheme synthase, gene cysG (PBPRA3312), UniProt Q6LM67, EC 2.1.1.107, 1.3.1.76, 4.99.1.4
  uroporphyrinogen III + 2 S-adenosyl-L-methionine = precorrin-2 + 2 S-adenosyl-L-homocysteine + H(+) [RHEA:32459]
  precorrin-2 + NAD(+) = sirohydrochlorin + NADH + 2 H(+) [RHEA:15613]
  siroheme + 2 H(+) = sirohydrochlorin + Fe(2+) [RHEA:24360]
  Evidence for the pathway: by sequence model

Sub-pathway: sirohydrochlorin from precorrin-2
Step 1 of 1: Siroheme synthase, gene cysG (PBPRA3312), UniProt Q6LM67, EC 2.1.1.107, 1.3.1.76, 4.99.1.4
  uroporphyrinogen III + 2 S-adenosyl-L-methionine = precorrin-2 + 2 S-adenosyl-L-homocysteine + H(+) [RHEA:32459]
  precorrin-2 + NAD(+) = sirohydrochlorin + NADH + 2 H(+) [RHEA:15613]
  siroheme + 2 H(+) = sirohydrochlorin + Fe(2+) [RHEA:24360]
  Function: Multifunctional enzyme that catalyzes the SAM-dependent methylations of uroporphyrinogen III at position C-2 and C-7 to form precorrin-2 via precorrin-1. Then it catalyzes the NAD-dependent ring dehydrogenation of precorrin-2 to yield sirohydrochlorin. Finally, it catalyzes the ferrochelation of sirohydrochlorin to yield siroheme.
  Evidence for the pathway: by sequence model

Pathway: adenosylcobalamin biosynthesis (cofactor biosynthesis) in Photobacterium profundum (strain SS9).
